The Solute:Sodium Symporter (SSS) Family (TC 2.A.21)

Transporter Classification Database family. Class 2: Electrochemical Potential-driven Transporters; subclass 2.A: Porters (uniporters, symporters, antiporters). Superfamily: APC Superfamily.

Members of the SSS family catalyze solute:Na+ symport. The solutes transported may be sugars, amino acids, organo cations such as choline, nucleosides, inositols, vitamins, urea or anions, depending on the system. Members of the SSS family have been identified in bacteria, archaea and animals, and all functionally well-characterized members normally catalyze solute uptake via Na+ symport. The human placental multivitamin symporter cotransports an anionic vitamin with two Na+. In the rabbit Na+:D-glucose cotransporter, SGLT1, the glucose translocation pathway probably involves TMSs 10-13, and the binding site for the inhibitor, phlorizin, involves loop 13 (residues 604-610). Cation binding in the N-terminal domain may induce transport-related conformational changes. A conserved tyrosine in the first transmembrane segment of solute:sodium symporters is involved in Na+-coupled substrate co-transport (Mazier et al., 2011). Mechanistic aspects of Na+ binding sites in LeuT-like fold symporters has been discussed in detail (Perez and Ziegler 2013). The mechanisms of LacY (TC# 2.A.1.5.1) and vSGLT (TC# 2.A.21.3.1) have been compared and discussed (Abramson and Wright 2021).

In the human homologue (hSGLT1), H+ can replace Na+, but the apparent affinity for glucose reduces 20x from 0.3 mM to 6 mM. The apparent affinity for H+ is 6 μM, 1000x higher than for Na+ (6 mM). The transport stoichiometry is 1 glucose:2 Na+ or H+. If Asp204 is replaced by glutamate (D204E), the apparent affinity for H+ increases >20x with no change in apparent Na+ affinity. The D204N or D204C mutation promotes phlorizin-sensitive H+ currents that are 10x greater than Na+ currents, and the glucose:H+ stoichiometry is then as great as 1:145. The mutant system thus behaves as a glucose-gated H+ channel. Sodium channels Na(v) 1.1, 1.2, and 1.6 expressed in stably transfected HEK293 cells and brain tissues from mice, rats, and humans have beeen measured. Na(v) expression ranking was Na(v) 1.2 >> Na(v) 1.1 > Na(v) 1.6, with the human brain expressing much lower concentrations overall compared to rodent brain (Kwan et al. 2024).

Proteins of the SSS vary in size from about 400 residues to about 700 residues and probably possess thirteen to fifteen putative transmembrane helical spanners (TMSs). They generally share a core of 13 TMSs, but different members of the family may have different numbers of TMSs. A 13 TMS topology with a periplasmic N-terminus and a cytoplasmic C-terminus has been experimentally determined for the proline:Na+ symporter, PutP, of E. coli. Residues important for substrate and Na+ binding in PutP are found in TMSs 2, 7 and 9 as well as adjacent loops (Jung, 2002). A 14 TMS topology with periplasmic N- and C-termini has been established for the V. parahaemolyticus SglT carrier. SglT transports sugar:Na with a 1:1 stoichiometry. However, MctP of Rhizobium leguminosarum may take up monocarboxylates via an H+ symport mechanism as a dependency on Na+ could not be demonstrated and uptake was strongly inhibited by 10 μM CCCP.

Faham et al., 2008 reported the crystal structure of a member of the solute sodium symporters (SSS), the Vibrio parahaemolyticus sodium/galactose symporter (vSGLT). The approximately 3.0 angstrom structure contains 14 transmembrane (TM) helices in an inward-facing conformation with a core structure of inverted repeats of 5 TM helices (TM2 to TM6 and TM7 to TM11). Galactose is bound in the center of the core, occluded from the outside solutions by hydrophobic residues. The architecture of the core is similar to that of the leucine transporter (LeuT) (TC#2.A.22.4.2) from the NSS family. Modeling the outward-facing conformation based on the LeuT structure, in conjunction with biophysical data, provided insight into structural rearrangements for active transport (Faham et al., 2008).

Some bacterial sensor kinases (2.A.21.9.1 and 2.A.22.9.2) have N-terminal, 12 TMS, sensor domains that regulate the C-terminal kinase domains. The latter are homologous to the kinase domain of NtrB (Pao and Saier, 1995). The N-terminal sensor domains are homologous, but distantly related to members of the SSS. The closest homologues are PutP of E. coli (2.A.21.2.1) and PanF of E. coli (2.A.21.1.1). Homologous regulatory domains are found in Agrobacterium, Mesorhizobium, Sinorhizobium, Vibrio cholera and Bacillus species. While it is clear that these domains function as sensors, it is not known if they also transport the small molecules they sense.

The generalized transport reaction catalyzed by the members of this family is: solute (out) + nNa+ (out) → solute (in) + nNa+ (in)